L-cysteine biosynthesis VII (from S-sulfo-L-cysteine)

Organism: Escherichia coli K-12 MG1655
Source: EcoCyc 27.1

Reaction steps:
1. L-serine + acetyl-CoA => O-acetyl-L-serine + coenzyme A (EC 2.3.1.30; SERINE-O-ACETTRAN-RXN)
   enzyme: serine acetyltransferase, encoded by cysE (b3607); inhibited by L-serine, L-alanine, glycine (competitive), L-cysteine (competitive); Km acetyl-CoA 560 µM, L-serine 110 µM, O-acetyl-L-serine 7150 µM, coenzyme A 80 µM, acetyl-CoA 200 µM, L-serine 1170 µM; kcat acetyl-CoA 0.068 /s; evidence: experimental, PMID 5332668. Note: Alternative Km values for this reaction include 0.56 mM for serine, and 0.11 mM for acetyl-CoA [PMID 5332668].  This reaction is reversible in vitro [PMID 12627979].
2. O-acetyl-L-serine + thiosulfate <=> H+ + S-sulfo-L-cysteine + acetate (EC 2.5.1.144; SULFOCYS-RXN)
   enzyme: S-sulfo-L-cysteine synthase, encoded by cysM (b2421); cofactors: pyridoxal 5'-phosphate; Km O-acetyl-L-serine 1300 µM, thiosulfate 133 µM; evidence: experimental, PMID 12640465, 16546401
3. 2 glutathione + an oxidized glutaredoxin => glutathione disulfide + a reduced glutaredoxin (EC 1.8.4; PRODISULFREDUCT-A-RXN; spontaneous)
   part of the overall reaction 2 glutathione + S-sulfo-L-cysteine => glutathione disulfide + L-cysteine + sulfite + H+
   enzyme: S-sulfo-L-cysteine reductase, encoded by grxA (b0849); evidence: experimental, PMID 22607201
4. S-sulfo-L-cysteine + a reduced glutaredoxin => L-cysteine + sulfite + an oxidized glutaredoxin + H+ (RXN-18586)
   part of the overall reaction 2 glutathione + S-sulfo-L-cysteine => glutathione disulfide + L-cysteine + sulfite + H+
   enzyme: S-sulfo-L-cysteine reductase, encoded by grxA (b0849); evidence: experimental, PMID 22607201
   follows step 2

Genes (6): cysE, cysM, grxA, nrdH, grxB, grxC

Identifier: PWY-7870
Pathway class: Cysteine Biosynthesis
Linked pathways: L-serine -> serine/threonine:Na+ symporter; S-sulfo-L-cysteine -> S-sulfocysteine:H+ symporter; thiosulfate -> thiosulfate ABC transporter
Evidence: experimental
References: PMID 22607201, 27481704

Summary:
The main biosynthetic route for L-cysteine in Escherichia coli is from O-acetyl-L-serine and hydrogen sulfide, as described in pathway L-cysteine biosynthesis I. The source of sulfide is the assimilatory reduction of sulfate, as described in the pathway assimilatory sulfate reduction I.

However, when thiosulfate or S-sulfo-L-cysteine are available, the organism is able to use a second pathway, in which L-cysteine is produced from S-sulfo-L-cysteine, as described here [PMID 22607201].

Thiosulfate enters the cell via the thiosulfate/sulfate ABC transporter, a complex of four types of subunits plus the thiosulfate-binding protein Sbp [PMID 2188959, 2188958]. Once inside the cell, thiosulfate can be converted to S-sulfo-L-cysteine by the action of cysteine synthase B, encoded by the cysM gene [PMID 12640465]. 

When S-sulfo-L-cysteine is available, it enters the cell via the cystine/sulfocysteine:cation symporter, encoded by the tcyP gene. A mutant lacking the gene is unable to grow with S-sulfo-L-cysteine as the sole sulfur source [PMID 27481704].

S-sulfo-L-cysteine appears to be the subject of reductive cleavage by glutaredoxin 1, forming L-cysteine and sulfite. Several purified glutaredoxins (Grx1, Grx2, and Grx3), as well as thioredoxins (Trx1 and Trx2) and glutaredoxin-like proteins (NrdH), are able to catalyze the reaction in vitro [PMID 22607201]. However, it has been shown that growth with S-sulfo-L-cysteine as the sole sulfur source requires glutathione. Mutations in both gshA and gshB, which are essential for glutathione biosynthesis, abolish growth on S-sulfo-L-cysteine. Since only glutaredoxins require glutathione for their activity, it is likely that only glutaredoxins catalyze this activity in vivo [PMID 27481704]. The only glutaredoxin that was shown to have an effect on L-cysteine biosynthesis in vivo is Grx1 [PMID 22607201].
